A drug

Properties
  Formula: C16H14F3N3O2S
  Exact mass: 369.0759
  Mol weight: 369.36

Efficacy
  Anti-ulcerative, Proton pump inhibitor

Diseases
  Duodenal ulcer
  H. pylori eradication
  Gastric ulcer
  Gastroesophageal reflux disease
  Zollinger-Ellison syndrome

Targets
  ATP4

Pathways of the targets
  Collecting duct acid secretion (hsa04966)
  Gastric acid secretion (hsa04971)

Metabolism
  Enzyme: CYP2C19, CYP3A4

Interactions
  CYP inhibition: CYP2C19
  Transporter inhibition: ABCC2

Class
  Gastrointestinal agent
  DG01975  Agents for peptic ulcer
  DG01646  Proton pump inhibitor (PPI)
  Metabolizing enzyme substrate
  DG01639  CYP2C19 substrate
  DG01633  CYP3A/CYP3A4 substrate
  DG02913  CYP3A4 substrate
  Metabolizing enzyme inhibitor
  DG01933  CYP2C19 inhibitor
  Transporter inhibitor
  DG02867  ABCC2 inhibitor

Name of this drug: Lansoprazole (JP19/USP/INN)
KEGG drug D00355
Also called: Prevacid (TN)

Products
  LANSOPRAZOLE (A-S Medication Solutions), LANSOPRAZOLE (A-S Medication Solutions), LANSOPRAZOLE (A-S Medication Solutions), LANSOPRAZOLE (A-S Medication Solutions), LANSOPRAZOLE (A-S Medication Solutions), LANSOPRAZOLE (Advanced Rx Pharmacy of Tennessee), LANSOPRAZOLE (Advanced Rx Pharmacy of Tennessee), LANSOPRAZOLE (Ajanta Pharma USA), LANSOPRAZOLE (American Health Packaging), LANSOPRAZOLE (Ascend Laboratories), LANSOPRAZOLE (Asclemed USA), LANSOPRAZOLE (Aurobindo Pharma Limited), LANSOPRAZOLE (BluePoint Laboratories), LANSOPRAZOLE (Bryant Ranch Prepack), LANSOPRAZOLE (Bryant Ranch Prepack), LANSOPRAZOLE (Bryant Ranch Prepack), LANSOPRAZOLE (Bryant Ranch Prepack), LANSOPRAZOLE (Bryant Ranch Prepack), LANSOPRAZOLE (Bryant Ranch Prepack), LANSOPRAZOLE (Bryant Ranch Prepack), LANSOPRAZOLE (Bryant Ranch Prepack), LANSOPRAZOLE (Bryant Ranch Prepack), LANSOPRAZOLE (Bryant Ranch Prepack), LANSOPRAZOLE (Camber Pharmaceuticals), LANSOPRAZOLE (Cardinal Health 107), LANSOPRAZOLE (Dr.Reddy's Laboratories), LANSOPRAZOLE (Dr.Reddys Laboratories), LANSOPRAZOLE (Golden State Medical Supply), LANSOPRAZOLE (Lifestar Pharma LLC.), LANSOPRAZOLE (Macleods Pharmaceuticals Limited), LANSOPRAZOLE (Major Pharmaceuticals), LANSOPRAZOLE (Medcore LLC), LANSOPRAZOLE (Mylan Institutional), LANSOPRAZOLE (Mylan Pharmaceuticals), LANSOPRAZOLE (Mylan Pharmaceuticals), LANSOPRAZOLE (NorthStar Rx LLC), LANSOPRAZOLE (NorthStar Rx LLC), LANSOPRAZOLE (NuCare Pharmaceuticals), LANSOPRAZOLE (NuCare Pharmaceuticals), LANSOPRAZOLE (NuCare Pharmaceuticals), LANSOPRAZOLE (NuCare Pharmaceuticals), LANSOPRAZOLE (NuCare Pharmaceuticals), LANSOPRAZOLE (NuCare Pharmaceuticals), LANSOPRAZOLE (NuCare Pharmaceuticals), LANSOPRAZOLE (NuCare Pharmaceuticals), LANSOPRAZOLE (NuCare Pharmaceuticals), LANSOPRAZOLE (NuCare Pharmaceuticals), LANSOPRAZOLE (Preferred Pharmaceuticals), LANSOPRAZOLE (Preferred Pharmaceuticals), LANSOPRAZOLE (Preferred Pharmaceuticals), LANSOPRAZOLE (Proficient Rx LP), LANSOPRAZOLE (Proficient Rx LP), LANSOPRAZOLE (Quallent Pharmaceuticals Health LLC), LANSOPRAZOLE (Redpharm Drug), LANSOPRAZOLE (Safecor Health LLC), LANSOPRAZOLE (Teva Pharmaceuticals USA), LANSOPRAZOLE (Teva Pharmaceuticals USA), LANSOPRAZOLE (Xiromed LLC), LANSOPRAZOLE (Zydus Lifesciences Limited), LANSOPRAZOLE (Zydus Pharmaceuticals USA), LANSOPRAZOLE DR (Direct_Rx)

Classification
  Anatomical Therapeutic Chemical (ATC) classification > A ALIMENTARY TRACT AND METABOLISM > A02 DRUGS FOR ACID RELATED DISORDERS > A02B DRUGS FOR PEPTIC ULCER AND GASTRO-OESOPHAGEAL REFLUX DISEASE (GORD) > A02BC Proton pump inhibitors > A02BC03 Lansoprazole
  USP drug classification > Gastrointestinal Agents > Proton Pump Inhibitors > Lansoprazole
  Therapeutic category of drugs in Japan > 2  Agents affecting individual organs > 23  Digestive organ agents > 232  Peptic ulcer agents > 2329  Others
  Risk category of Japanese OTC drugs > Drugs requiring guidance > New approved switch OTC drugs > Lansoprazole
  Drug groups > Gastrointestinal agent > DG01975  Agents for peptic ulcer > DG01646  Proton pump inhibitor (PPI)
  Drug groups > Metabolizing enzyme substrate > DG01639  CYP2C19 substrate
  Drug groups > Metabolizing enzyme substrate > DG01633  CYP3A/CYP3A4 substrate > DG02913  CYP3A4 substrate
  Drug groups > Metabolizing enzyme inhibitor > DG01933  CYP2C19 inhibitor
  Drug groups > Transporter inhibitor > DG02867  ABCC2 inhibitor
  Target-based classification of drugs > Enzymes > Hydrolases (EC3) > ATPase > ATP4
  Drugs listed in the Japanese Pharmacopoeia > Chemicals
  Drug metabolizing enzymes and transporters [br08309.html] > Drug metabolizing enzymes
  Drug metabolizing enzymes and transporters [br08309.html] > Drug transporters
  Pharmacogenomic biomarkers [br08341.html] > Polymorphisms and mutations affecting drug response
  Rx-to-OTC switch list in the USA [br08315.html]

Comment
  Benzimidazole derivative
  Therapeutic category: 2329
  ATC code: A02BC03
  Product: D00355<JP/US>
  Product (mixture): D08774<US> D10527<JP>

Cross-references
  CAS: 103577-45-3
  PubChem: 7847421
  ChEBI: 6375
  LigandBox: D00355
  J-GLOBAL: J126.212B
